Ligand: DCG-IV
Type: synthetic organic

Targets:
- mGlu1 receptor [Grm1] (antagonist; pKi 4.1; rat; PMID 11080213)
- mGlu2 receptor [GRM2] (agonist, full agonist; pKi 6.5; human; PMID 10530814)
- mGlu2 receptor [Grm2] (agonist, full agonist; pKi 7.0; rat; PMID 9504391, 10884552)
- mGlu3 receptor [Grm3] (agonist, full agonist; pKi 6.8; rat; PMID 10884552)
- mGlu3 receptor [GRM3] (agonist, full agonist; pKi 7.2; human; PMID 10530814)
- mGlu5 receptor [Grm5] (antagonist; pIC50 4.7; rat; PMID 11080213)
- mGlu6 receptor [Grm6] (antagonist; pEC50 5.6; rat; PMID 9833633)
- mGlu7 receptor [GRM7] (antagonist; pKi 4.7; human; PMID 11138847)
- mGlu8 receptor [GRM8] (antagonist; pIC50 5.5; human; PMID 10216218)